Reaction: H(+) + 1,1-dichloroethene + O2 + NADPH = Chloroacetyl chloride + NADP(+) + H2O
Mass and charge balanced.
Compounds:
- H(+) (MNXM1; mnx:PROTON), H, charge 1, SMILES [H+]
- 1,1-dichloroethene (MNXM5399; chebi:34031), C2H2Cl2, charge 0, SMILES C=C(Cl)Cl
- O2 (MNXM735438; chebi:15379), O2, charge 0, SMILES O=O
- NADPH (MNXM738702; chebi:57783), C21H26N7O17P3, charge -4, SMILES NC(=O)C1=CN([C@@H]2O[C@H](COP(=O)([O-])OP(=O)([O-])OC[C@H]3O[C@@H](N4C=NC5=C4N=CN=C5N)[C@H](OP(=O)([O-])[O-])[C@@H]3O)[C@@H](O)[C@H]2O)C=CC1
- Chloroacetyl chloride (MNXM5082; chebi:34624), C2H2Cl2O, charge 0, SMILES O=C(Cl)CCl
- NADP(+) (MNXM5; chebi:58349), C21H25N7O17P3, charge -3, SMILES NC(=O)C1=CC=C[N+]([C@@H]2O[C@H](COP(=O)([O-])OP(=O)([O-])OC[C@H]3O[C@@H](N4C=NC5=C4N=CN=C5N)[C@H](OP(=O)([O-])[O-])[C@@H]3O)[C@@H](O)[C@H]2O)=C1
- H2O (WATER; mnx:WATER), H2O, charge 0, SMILES [H]O[H]

The same reaction in each source database:
- KEGG: 1,1-Dichloroethylene + NADPH + Oxygen + H+ <=> Chloroacetyl chloride + NADP+ + H2O
- ModelSEED: NADPH + O2 + H+ + Vinylidene chloride = H2O + NADP + Chloroacetyl chloride
- VMH: O2 + h + Nicotinamide adenine dinucleotide phosphate - reduced + 1,1-Dichloroethylene => Water + Nicotinamide adenine dinucleotide phosphate + Chloroacetyl Chloride

Names: 1,1-dichloroethylene,NADPH:oxygen oxidoreductase (RH-hydroxylating or -epoxidizing); 1,1-dichloroethylene, NADPH:oxygen oxidoreductase (RH-hydroxylating or -epoxidizing); 1,1-Dichloroethylene, NADPH:oxygen oxidoreductase (RH-hydroxylating; R07090; or -epoxidizing); unspecific monooxygenase
EC numbers: 1.14.14.-; 1.14.14.1 (unspecific monooxygenase)
Source identifiers: KEGG R07090, ModelSEED rxn04893, VMH HMR_7096
MetaNetX MNXR110798
